Organism: Phlegmariurus cryptomerinus (Tropical firmoss) (Huperzia cryptomerina)

Member: 3-oxoglutarate synthase, gene OGAS, UniProt P0DXK6, EC 2.3.1.333
  2 malonyl-CoA + H2O => 3-oxoglutarate + CO2 + 2 CoA [RHEA:85355] PMID:33104367
  Evidence for the pathway: experimental (PMID:33104367)

Pathway: tropane alkaloid biosynthesis (alkaloid biosynthesis) in Phlegmariurus cryptomerinus (Tropical firmoss) (Huperzia cryptomerina).
